A drug

Properties
Formula: C26H27ClN2O3S2
Exact mass: 514.1152
Mol weight: 515.09

Efficacy
Antiasthmatic, Leukotriene receptor antagonist

Targets
CYSLTR1

Pathways of the targets
Calcium signaling pathway (hsa04020)
Neuroactive ligand-receptor interaction (hsa04080)

Class
Anti-allergic agent
DG01541  Cysteinyl leukotriene receptor antagonist

The drug described above: Verlukast (USAN/INN)
KEGG drug D02384

Classification
Drug groups > Anti-allergic agent > DG01541  Cysteinyl leukotriene receptor antagonist
Target-based classification of drugs > G Protein-coupled receptors > Rhodopsin family > Cysteinyl leukotriene > CYSLTR1

Cross-references
CAS: 120443-16-5
PubChem: 7849443
LigandBox: D02384
NIKKAJI: J350.732G
